One subsystem of Curated model of A. baumannii AYE (BioModels MODEL2406250007), a genome-scale metabolic model of Acinetobacter baumannii AYE: 1 reaction.

1. Sucrose transport in via ABC transport
   ATP [cytosol] + H2O [cytosol] + Sucrose [extracellular space] => ADP [cytosol] + H+ [cytosol] + Phosphate [cytosol] + Sucrose [cytosol]

Subsystem: SUC transport